SAM regulon
Deinococcus radiodurans R1, RegPrecise 3

Biological process: Methionine biosynthesis
Effector: S-adenosylmethionine
Regulator family: RF00162
Regulog: SAM - Deinococcus-Thermus
Regulator type: RNA regulatory element
Size: 6 genes in 2 operons
Method: comparative genomics reconstruction; positions are relative to the first gene's start codon

Regulated operons:
Operon metY-metX
  Element: CACCCACTTCAGAGC... at 151 (score 28.1)
  metY (DR0873): O-acetylhomoserine sulfhydrylase (EC 2.5.1.49) / O-succinylhomoserine sulfhydrylase (EC 2.5.1.48)
  metX (DR0872): Homoserine O-acetyltransferase (EC 2.3.1.31)
Operon metN-metI-metQ-metQ2
  Element: CTTTATCCAGAGTCG... at -264 (score 30.2)
  metN (DR1356): Methionine ABC transporter ATP-binding protein
  metI (DR1357): Methionine ABC transporter permease protein
  metQ (DR1358): Methionine ABC transporter substrate-binding protein
  metQ2 (DR1359): Methionine ABC transporter substrate-binding protein
